Sec6/8 exocyst complex

Organism: Homo sapiens

Subunits:
Exocyst complex component 1 (EXOC1, UniProt Q9NV70). Component of the exocyst complex involved in the docking of exocytic vesicles with fusion sites on the plasma membrane.
Exocyst complex component 2 (EXOC2, UniProt Q96KP1). Component of the exocyst complex involved in the docking of exocystic vesicles with fusion sites on the plasma membrane
Exocyst complex component 3 (EXOC3, UniProt O60645). Component of the exocyst complex involved in the docking of exocytic vesicles with fusion sites on the plasma membrane.
Exocyst complex component 4 (EXOC4, UniProt Q96A65). Component of the exocyst complex involved in the docking of exocytic vesicles with fusion sites on the plasma membrane.
Exocyst complex component 5 (EXOC5, UniProt O00471). Component of the exocyst complex involved in the docking of exocytic vesicles with fusion sites on the plasma membrane.
Exocyst complex component 6 (EXOC6, UniProt Q8TAG9). Component of the exocyst complex involved in the docking of exocytic vesicles with fusion sites on the plasma membrane. Together with RAB11A, RAB3IP, RAB8A, PARD3, PRKCI, ANXA2, CDC42 and DNMBP promotes transcytosis of PODXL to the apical membrane initiation sites (AMIS), apical surface formation and lumenogenesis (By similarity).
Exocyst complex component 7 (EXOC7, UniProt Q9UPT5). Component of the exocyst complex involved in the docking of exocystic vesicles with fusion sites on the plasma membrane. In adipocytes, plays a crucial role in targeting SLC2A4 vesicle to the plasma membrane in response to insulin, perhaps directing the vesicle to the precise site of fusion
Exocyst complex component 8 (EXOC8, UniProt Q8IYI6). Component of the exocyst complex involved in the docking of exocystic vesicles with fusion sites on the plasma membrane